Pathway: pyridoxal 5'-phosphate biosynthesis
Organism: Clavibacter sepedonicus (Clavibacter michiganensis subsp. sepedonicus)

Class: Cofactor biosynthesis

Member: Pyridoxal 5'-phosphate synthase subunit PdxT, gene pdxT (CMS0714), UniProt B0REB6, EC 4.3.3.6, 3.5.1.2
  aldehydo-D-ribose 5-phosphate + D-glyceraldehyde 3-phosphate + L-glutamine = pyridoxal 5'-phosphate + L-glutamate + phosphate + 3 H2O + H(+) [RHEA:31507]
  L-glutamine + H2O = L-glutamate + NH4(+) [RHEA:15889]
  Function: Catalyzes the hydrolysis of glutamine to glutamate and ammonia as part of the biosynthesis of pyridoxal 5'-phosphate. The resulting ammonia molecule is channeled to the active site of PdxS.
  Evidence for the pathway: by sequence model
